curcumin glucoside biosynthesis (MetaCyc pathway; reactions matched in BKMS-react)

-  (EC 2.4.1): Curcumin + UDP-glucose <=> Curcumin monoglucoside + UDP
   note: natural substrates
   ids: KEGG R08813; MetaCyc RXN-7062
-  (EC 2.4.1): Curcumin monoglucoside + UDP-glucose <=> Curcumin diglucoside + UDP
   note: natural substrates
   ids: KEGG R08814; MetaCyc RXN-7063
-  (EC 2.4.1): UDP-alpha-D-glucose + curcumin 4'-O-beta-D-gentiobioside = curcumin 4'-O-beta-D-gentiotrioside + UDP + H+
   note: natural substrates
   ids: MetaCyc RXN-13813
-  (EC 2.4.1): UDP-alpha-D-glucose + curcumin 4'-O-beta-D-gentiotrioside = curcumin 4'-O-beta-D-gentiotetraside + UDP + H+
   note: natural substrates
   ids: MetaCyc RXN-13814
-  (EC 2.4.1): UDP-alpha-D-glucose + curcumin monoglucoside = H+ + curcumin 4'-O-beta-D-gentiobioside + UDP
   note: natural substrates
   ids: MetaCyc RXN-7064
-  (EC 2.4.1): UDP-alpha-D-glucose + curcumin diglucoside = H+ + curcumin 4'-O-beta-D-gentiobiosyl 4''-O-beta-D-glucoside + UDP
   note: natural substrates
   ids: MetaCyc RXN-7065
-  (EC 2.4.1): UDP-alpha-D-glucose + curcumin 4'-O-beta-D-gentiobioside = H+ + curcumin 4'-O-beta-D-gentiobiosyl 4''-O-beta-D-glucoside + UDP
   note: natural substrates
   ids: MetaCyc RXN-7066
-  (EC 2.4.1): UDP-alpha-D-glucose + curcumin 4'-O-beta-D-gentiobiosyl 4''-O-beta-D-glucoside = H+ + curcumin 4,4''-O-beta-D-digentiobioside + UDP
   note: natural substrates
   ids: MetaCyc RXN-7067
Gene names in square brackets are Swiss-Prot proteins with that EC number.